Curated chemical-gene interactions, Comparative Toxicogenomics Database
Organism: Drosophila melanogaster

The compound results in decreased activity of protein alternative form:
- SLC18A2 (PMID 15849736)

Interactions in context:
- CATSUP gene mutant form results in decreased susceptibility to the compound (PMID 21985068)

Compound: Reserpine (MeSH D012110)
